MNXR132716: glycerol-3-phosphate dehydrogenase

Reaction: Reduced acceptor (MNXM1102420) + dihydroxyacetone phosphate (MNXM77) = sn-glycerol 3-phosphate (MNXM66) + Acceptor (MNXM8975)
Not balanced or not checked.
Compounds:
- Reduced acceptor (MNXM1102420; sabiorkM:3063)
- dihydroxyacetone phosphate (MNXM77; chebi:57642), C3H5O6P, charge -2, SMILES O=C(CO)COP(=O)([O-])[O-]
- sn-glycerol 3-phosphate (MNXM66; chebi:57597), C3H7O6P, charge -2, SMILES O=P([O-])([O-])OC[C@H](O)CO
- Acceptor (MNXM8975; keggC:C00028)
EC numbers: 1.1.5.3 (glycerol-3-phosphate dehydrogenase)

The same reaction in each source database:
- SABIO-RK 393: sn-Glycerol 3-phosphate + Acceptor = Glycerone phosphate + Reduced acceptor
